A drug

## Properties
  Formula: C13H17N3
  Exact mass: 215.1422
  Mol weight: 215.29

## Efficacy
  Vasoconstrictor, alpha-Adrenergic receptor agonist

## Targets
  ADRA1
  ADRA2

## Pathways of the targets
  Calcium signaling pathway (hsa04020)
  Neuroactive ligand-receptor interaction (hsa04080)
  Vascular smooth muscle contraction (hsa04270)

The drug described above: Tramazoline (INN)
KEGG drug D08624
Also called: Muconasal (TN)

## Classification
  Anatomical Therapeutic Chemical (ATC) classification > R RESPIRATORY SYSTEM > R01 NASAL PREPARATIONS > R01A DECONGESTANTS AND OTHER NASAL PREPARATIONS FOR TOPICAL USE > R01AA Sympathomimetics, plain > R01AA09 Tramazoline
  Target-based classification of drugs > G Protein-coupled receptors > Rhodopsin family > Adrenaline > ADRA1
  Target-based classification of drugs > G Protein-coupled receptors > Rhodopsin family > Adrenaline > ADRA2

## Comment
  ATC code: R01AA09
  Chemical structure group: DG01033
  Product (DG01033): D01347<JP>

## Cross-references
  CAS: 1082-57-1
  PubChem: 96025308
  LigandBox: D08624
  NIKKAJI: J7.244C
